Category: Adult muscle
Organism: Homo sapiens
Source: UniProt tissue, tissue

Members (5):
FRG1, MYNN, NFE2L2, SLC38A4, TNNT3